mir18a (ZFIN:ZDB-MIRNAG-081208-17)
Organism: Danio rerio
Type: Gene Ontology causal activity model

Annotated activities:
- mir18a acts causally upstream of or within inner ear morphogenesis [PMID 19416898]
- mir18a acts causally upstream of or within photoreceptor cell differentiation [PMID 30615274]
- mir18a acts causally upstream of or within miRNA-mediated post-transcriptional gene silencing [PMID 30615274]